proteolipid protein 2
KEGG ortholog K28048
Symbol: PLP2

[Functional classification]
  KEGG Orthology (KO) > Brite Hierarchies > Protein families: genetic information processing > Membrane trafficking
  Membrane trafficking > Others > MARVEL domain-containing proteins

[Genes in model organisms]
  Homo sapiens (human): PLP2
  Mus musculus (house mouse): Plp2
  Rattus norvegicus (rat): Plp2, Plp2l1
  Danio rerio (zebrafish): plp2a, plp2b

[Cross-references]
  TC: 1.A.64.5.2

[References]
  Xie F et al. Reduced Proteolipid Protein 2 promotes endoplasmic reticulum stress-related apoptosis and increases drug sensitivity in acute myeloid leukemia. Mol Biol Rep 51:10 (2023) PMID:38085372
